Caption: Intracelluar trafficking pathways are shown for Mycobacterium tuberculosis (Mtb), Chlamydia (Chl), Brucella (Br), and Coxiella burnetii (Cb). Key regulatory factors, such as Rab-GTPases, lipids, and bacterial factors are shown. Mtb fuses with early endosomes (EE), but inhibits fusion with late endosomes (LE), and replicates in a compartment (MCP) that is stalled at an early point along the endocytic pathway. Chl traffics away from the endosomal pathway, and escapes to replicate in a Golgi-associated Inclusion. Br allows EE and LE fusion as well as limited lysosomal fusion before trafficking to the ER to replicate in rBCVs (replicative Brucella containing vacuoles). Cb interacts with EE, autophagosomes, LE, and allows lysosomal fusion to arrive in the CCV (Coxiella containing vacuole), which resembles a terminal phagolysosome.
Paper: Contrasting Lifestyles Within the Host Cell. Elizabeth Di Russo Case, et al. Microbiol Spectr. ;4(1):10.1128/microbiolspec.VMBF-0014-2015. PMC4804636, Fig 2
Pathway figure: Contrasting Lifestyles Within the Host Cell
